an L-N,N-dihydroxypolyhomomethionine + H(+) = an (E)-omega-(methylsulfanyl)-alkanal oxime + CO2 + H2O
Rhea reaction RHEA:51980

Left side:
- an L-N,N-dihydroxypolyhomomethionine: POLYMER:13113; formula C5H10NO4S(CH2)n, charge (-1)(0)n; polymer of CHEBI:134663
- H(+) [hydron]: CHEBI:15378; formula H, charge 1; SMILES [H+]
Right side:
- an (E)-omega-(methylsulfanyl)-alkanal oxime: POLYMER:13114; formula C4H9NOS(CH2)n, charge (0)(0)n; polymer of CHEBI:134680
- CO2 [carbon dioxide]: CHEBI:16526; formula CO2, charge 0; SMILES O=C=O
- H2O [water]: CHEBI:15377; formula H2O, charge 0; SMILES O
Status: approved, chemically balanced.
Cross-references: MetaCyc RXN-18174; KEGG R11649
Comment: RHEA:51980 part-of RHEA:51972
General form of 5 reaction(s):
- N,N-dihydroxy-L-hexahomomethionine + H(+) = (E)-9-(methylsulfanyl)nonanal oxime + CO2 + H2O (RHEA:25698)
- N,N-dihydroxy-L-dihomomethionine + H(+) = (E)-5-(methylsulfanyl)pentanal oxime + CO2 + H2O (RHEA:25706)
- N,N-dihydroxy-L-trihomomethionine + H(+) = (E)-6-(methylsulfanyl)hexanal oxime + CO2 + H2O (RHEA:25719)
- N,N-dihydroxy-L-tetrahomomethionine + H(+) = (E)-7-(methylsulfanyl)heptanal oxime + CO2 + H2O (RHEA:25731)
- N,N-dihydroxy-L-pentahomomethionine + H(+) = (E)-8-(methylsulfanyl)octanal oxime + CO2 + H2O (RHEA:25743)

Literature: PMID:12609033, PMID:11133994
